L-ascorbate biosynthesis I (plants, L-galactose pathway)

Organisms with evidence: Arabidopsis thaliana, Brassica oleracea, Oryza sativa, Spinacia oleracea
Source: PlantCyc 17.0

Steps:
1. GDP-α-D-mannose => GDP-β-L-galactose (EC 5.1.3.18; RXN-7772)
   enzyme: GDP-L-gulose-3"-epimerase [Arabidopsis thaliana], encoded by AT5G28840; evidence: PMID 11752432, 12954627, 16366586. Note: GDP-D-mannose-3",5"-epimerase has been purified from Arabidopsis cell culture. The GDP-D-mannose 3",5"-epimerase isolated from Arabidopsis thaliana is a homodimeric enzyme which catalyzes the reversible epimerization of GDP-D-mannose to GDP-L-galactose, a step preceding the committed step of ascorbate biosynthesis. The gene encoding this protein has been isolated and heterologously expressed in E. coli. The recombinant protein interacts with the bacterial Hsp70 chaperone, DnaK. This result corroborates the earlier observation that the native protein purified from Arabidopsis cell suspensions co-purifies with a 70 kDa chaperone (encoded by gene AT3G09440). It has been suggested that this protein interaction with the chaperone might be a requirement for full activity. In depth study of the reaction catalyzed by the enzyme showed that at least two distinct epimerization products were obtained: GDP-L-galactose and GDP-L-gulose. Using the purified recombinant enzyme the ratio of GDP-D-mannose:GDP-L-galactose:GDP-L-gulose was 1:0.4:0.2 at equilibrium. This ratio became 1:0.4:1.1 when the crude recombinant enzyme was used. The protein has recently been crystallized.
   enzyme: GDP-L-gulose-3''-epimerase [Oryza sativa], encoded by GME; evidence: PMID 16413588. Note: The rice gene GME encodes a polypeptide containing NAD-binding motifs of genes from the epimerase/dehydratase family: GxxGxxG and YxxxK. The gene was expressed in E. coli and demonstrated to encode for a protein with GDP-D-mannose 3",5"-epimerase activity. The purified protein catalyzes the conversion of GDP-D-mannose into two distinct products: GDP-L-gulose and GDP-L-galactose. The equilibrium ratios of GDP-D-mannose, GDP-L-galactose and GDP-L-gulose are approximately 75%, 25% and 5%, respectively. This enzyme is assumed to be involved in ascorbate biosynthesis although genetic evidence remains to be obtained to confirm the assertion. The maximum activity of the enzyme was observed at pH 7.5-8.0 in the absence of NAD+. The optimal pH shifted to 8.0-8.5 when NAD+ was present. Similarly, the optimal temperature shifted from 20ºC to 25ºC in the absence and presence of NAD+, respectively.
2. GDP-β-L-galactose + phosphate => H+ + GDP + β-L-galactose 1-phosphate (EC 2.7.7.69; RXNQT-4141)
   enzyme: GDP-L-galactose phosphorylase [Arabidopsis thaliana], encoded by VTC5 (AT5G55120), VTC2 (AT4G26850); evidence: PMID 17877701. Note: Two genes, VTC2 and VTC5, in the Arabidopsis genome encode the GDP-L-galactose phosphorylase enzyme for ascorbate biosynthesis. VTC5 is generally expressed at a 100- to 1000-fold lower level than VTC2. VTC5 knockout mutants retain 80% of the wild-type ascorbate level suggesting VTC2 is the major isozyme. Double mutants of VTC2 VTC5 show growth arrest upon germination indicating that both enzymes are necessary for ascorbate biosynthesis.
3. β-L-galactose 1-phosphate + H2O => L-galactopyranose + phosphate (EC 3.1.3.93; RXNQT-4142)
   enzyme: L-galactose-1-phosphate phosphatase [Arabidopsis thaliana], encoded by VTC4 (AT3G02870); evidence: PMID 15550539, 16595667, 19339506. Note: The enzyme was partially purified from Arabidopsis shoots. The enzyme has an absolute dependency on Mg2+. The corresponding gene was identified to be AT3G02870. Mutant plants show a 50% reduction of total ascorbate concentration. Recombinant VTC4 (At3g02870) was shown a multi-functional enzyme. In addition to L-galactose 1-phosphate, both D-myo-inositol 3-phosphate and D-myo-inositol 1-phosphate are also good substrates of the recombinant protein.
   enzyme: L-galactose-1-phosphate phosphatase [Arabidopsis thaliana], encoded by HISN7 (AT4G39120); located in chloroplast; evidence: PMID 19339506, 20023146. Note: HISN7/IMPL2 encodes a mulitfunctional enzyme that is involved in histidine biosynthesis. Its ability to dephosphorylate histidinol-phosphaste was demonstrated through functional complementation of a Streptomyces coelicolor hisN mutant. A conserved glycine residue, Gly195, is required for this activity. In addition, loss of this gene caused embryonic lethality in homozygous mutants that could be partially overcome through exogenous supplementation of histidine indicating that no other genes are functionally redundant with HISN7/IMPL2, at least in the developing embryo. Recombinant HISN7/IMPL2 protein has also been shown to accept L-galactose 1-phosphate, D-myo-inositol 3-phosphate and D-myo-inositol 1-phosphate as good substrates for desphosphorylation. However, an in vivo role for HISN7/IMPL2 in myo-inositol and ascorbate metabolism has not yet been demonstrated. Expression studies show that this gene is expressed throughout the plant across multiple developmental stages. The lowest level of expression is reported in the pollen. A similar expression pattern has been observed for other genes in the histidine biosynthetic pathway. In addition, like other participants in the pathway, this enzyme is localized in the chloroplast.
4. L-galactopyranose + NAD+ => H+ + L-galactono-1,4-lactone + NADH (EC 1.1.1.316; RXN-1884)
   enzyme: L-galactose dehydrogenase [Arabidopsis thaliana], encoded by AT4G33670
5. 2 oxidized c-type cytochrome + L-galactono-1,4-lactone => L-ascorbate + 2 reduced c-type cytochrome + 3 H+ (EC 1.3.2.3; GALACTONOLACTONE-DEHYDROGENASE-RXN)
   enzyme: L-galactono-1,4-lactone dehydrogenase [Brassica oleracea], gene not recorded; evidence: PMID 9374475, 10398727, 11337405. Note: L-galactono-1,4-lactone dehydrogenase catalyzes the final step in ascorbic acid biosynthesis. The enzyme was purified from cauliflower mitochondrial extracts. Other studies further defined the location of the enzyme to be at the mitochondrial inner membrane.It is suggested that the substrate L-galactono-1,4-lactone and the product ascorbic acid can both freely cross the mitochondrial outer membrane. A partial protein sequence of the cauliflower L-galactono-1,4-lactone dehydrogenase was then used to clone the corresponding cDNA.
   enzyme: L-galactono-1,4-lactone dehydrogenase [Arabidopsis thaliana], encoded by AT3G47930

Genes (8): AT5G28840, GME, VTC5, VTC2, VTC4, HISN7, AT4G33670, AT3G47930

Identifier: PWY-882
Pathway class: Ascorbate Biosynthesis
Expected taxonomic range: Viridiplantae
References: PMID 11337405, 9620799, 10517845, 12954627, 17485667, 17950389, 18824398, 17462988, 17877701, 16413588

Summary:
Ascorbate (vitamin C) is an important antioxidant and an enzyme cofactor. Higher plants and higher animals (but not humans) can synthesize ascorbate. Plants provide the major dietary vitamin C source for humans. The plant ascorbate biosynthesis pathways have only been recently proposed. They differ from what was found in mammals. About the different routes of ascorbate biosynthesis in plants: The existence of alternative routes in plants and the contribution of each route to ascorbate biosynthesis in vivo have been under debate. Wheeler et al originally proposed a so called linear L-galactose pathway (depicted here) that will require PMI (phosphomannose isomerase), PMM (phosphomannomutase) and VTC1 (GDP-D-mannose pyrophosphorylase) among the others [PMID 9620799]. The failure of detecting PMI activity in many plants in the past has prompted the search for alternative routes and the subsequent proposal of the L-gulose pathway (see L-ascorbate biosynthesis II (plants, L-gulose pathway)) [PMID 12954627], VTC2 cycle (see VTC2 cycle) [PMID 17485667], and extended VTC2 cycle (see extended VTC2 cycle) [PMID 17950389]. However, the recent detection of PMI activity in Arabidopsis, the lower ascorbate contents observed in a PMI silencing line of tobacco, and conversely the higher ascorbate contents obtained in a PMI over-expressing line, and the lower ascorbate levels in the Arabidopsis VTC1 mutants all argue in favor of the linear L-galactose pathway (reviewed in [PMID 18824398]). Another controversial is on VTC2/VTC5. Two activities of VTC2 have been reported, GDP-L-galactose phosphorylase and GDP-L-galactose: hexose-1-P guanylyltransferase. One study suggested the major activity of VTC2 being the guanylyltransferase activity [PMID 17485667], whereas another study suggested phosphorylase being the major activity of VTC2 [PMID 17462988]. The guanylyltransferase activity is critical for the VTC2 cycle and the extended VTC2 cycle. Nonetheless, both activities lead to the formation of L-galactose-1-P, an intermediate in the L-galactose pathway. Arabidopsis double mutants of VTC2/VTC5 are seedling lethal, which can be rescued by supplementation with L-galactose [PMID 17877701]. It demonstrates that the L-galactose pathway is a critical source of ascorbate, at least in Arabidopsis. The extended VTC2 cycle, includes an extra yet unidentified enzyme in comparison with the VTC2 cycle. The putative GDP-D-mannose 2"-epimerase catalyzes the reversible conversion of GDP-D-glucose to GDP-D-mannose. GDP-D-glucose, that can be formed by VTC2, strongly inhibits the GDP-D-mannose 3",5"-epimerase, another enzyme in the VTC2 cycle. Thus, the conversion of the "toxic" GDP-D-glucose by the extended VTC2 cycle puts the pathway in favor over the original VTC2 cycle (reviewed in [PMID 17950389]). In addition, the extended VTC2 cycle can make direct use of D-glucose-1-P which is derived from photosynthesis. The intermediate GDP-sugars in ascorbate biosynthesis are also substrates for cell wall polysaccharides and protein glycosylation. Regulation of ascorbate biosynthesis: Ascorabte biosynthesis is regulated at multiple levels (reviewed in [PMID 18824398]). Jasmonates, which have been shown to increase ascorbate levels in Arabidopsis, were found to induce expression of several genes in the ascorbate biosynthesis pathway, including VTC1, GME (GDP-D-mannose 3",5"-epimerase), and VTC2/VTC5. In addition, VTC2/VTC5, VTC4 (L-galactose-1-P phosphatase), and L-galactono-1,4-lactone dehydrogenase which catalyzes the last step of the L-galactose pathway, were shown regulated by light. The enzyme activity of GME was found under feedback inhibition. Feedback inhibition of VTC2, not at the enzyme activity level, were indicated at the transcriptional level. Experiments with Arabidopsis cell suspension culture indicate that the rate limiting step in ascorbate biosynthesis occurs between D-mannose and L-galactose [PMID 10517845, 16413588]. GME possibly catalyzes the rate limiting step in this pathway [PMID 16413588].
